Alanine, aspartate and glutamate metabolism in an unnamed organism
Subsystem of hp26695 (BioModels MODEL2404260001), a genome-scale metabolic model of an unnamed organism. It holds 15 reactions and 14 genes.
The model assigns no subsystems; reactions are grouped by the KEGG pathway of their KEGG reaction, so a group may be only a fragment of its pathway.

reaction | equation | compartment | EC | gene rule | PMID
L-alanine dehydrogenase | L-Alanine + H2O + NAD+ -> H+ + NADH + Ammonium + Pyruvate | cytosol | 1.4.1.1 | HP1398 | -
1-pyrroline-5-carboxylate dehydrogenase | 1-Pyrroline-5-carboxylate + 2 H2O + NAD+ -> L-Glutamate + H+ + NADH | cytosol | 1.5.1.12 | HP0056 | -
Aspartate transaminase | 2-Oxoglutarate + L-Aspartate <-> L-Glutamate + Oxaloacetate | cytosol | 2.6.1.1 | HP0672 | -
Glutamine synthetase | ATP C10H12N5O13P3 + L-Glutamate + Ammonium -> ADP C10H12N5O10P2 + L-Glutamine + H+ + Phosphate | cytosol | 6.3.1.2 | glnA | -
Carbamoyl-phosphate synthase (glutamine-hydrolysing) | 2 ATP C10H12N5O13P3 + L-Glutamine + H2O + Bicarbonate -> 2 ADP C10H12N5O10P2 + Carbamoyl phosphate + L-Glutamate + 2 H+ + Phosphate | cytosol | 6.3.5.5 | carA and carB | -
Aspartate carbamoyltransferase | Carbamoyl phosphate + L-Aspartate -> N-Carbamoyl-L-aspartate + H+ + Phosphate | cytosol | 2.1.3.2 | pyrB | -
Glutamate dehydrogenase (NADP) | L-Glutamate + H2O + NADP+ <-> 2-Oxoglutarate + H+ + NADPH + Ammonium | cytosol | 1.4.1.3, 1.4.1.4 | gdhA | -
Glutamine-fructose-6-phosphate transaminase | D-Fructose 6-phosphate + L-Glutamine -> D-Glucosamine 6-phosphate + L-Glutamate | cytosol | 2.6.1.16 | glmS | -
Glutaminase | L-Glutamine + H2O -> L-Glutamate + Ammonium | cytosol | 3.5.1.2, 3.5.1.38, 6.3.5.4, 6.3.5.5 | pyrG | -
Asparagine synthase (glutamine-hydrolysing) | L-Aspartate + ATP C10H12N5O13P3 + L-Glutamine + H2O -> AMP + L-Asparagine + L-Glutamate + 2 H+ + Diphosphate | cytosol | 6.3.5.4 | - | -
L-asparaginase | L-Asparagine + H2O -> L-Aspartate + Ammonium | cytosol | 3.5.1.1, 3.5.1.38 | ansA | -
Adenylosuccinate synthase | L-Aspartate + GTP C10H12N5O14P3 + IMP -> GDP C10H12N5O11P2 + N6-(1,2-Dicarboxyethyl)-AMP + 2 H+ + Phosphate | cytosol | 6.3.4.4 | purA | -
Adenylsuccinate lyase | N6-(1,2-Dicarboxyethyl)-AMP <-> Fumarate + AMP | cytosol | 4.3.2.2 | purB | -
L-aspartase | L-Aspartate <-> Fumarate + Ammonium | cytosol | 3.5.1.38, 4.3.1.1 | aspA | -
Asparagine synthetase | L-Aspartate + ATP C10H12N5O13P3 + Ammonium -> AMP + L-Asparagine + 2 H+ + Diphosphate | cytosol | 6.3.1.1, 6.3.5.4 | - | -

Genes: purB, purA, HP1398, ansA, pyrB, aspA, HP0672, carA, carB, glmS, glnA, gdhA, pyrG, HP0056